Visualizing group II intron dynamics between the first and second steps of splicing
Visualizing group II intron dynamics between the first and second steps of splicing. Jacopo Manigrasso, et al. Nat Commun. 2020;11:2837. PMC7275048, F7

a Snapshots of the intron active site derived from the crystal structures and the MD simulations. In the pre-catalytic state, which corresponds to the pre-hydrolytic state of the first step of splicing, a water molecule (light blue sphere, W) or the 2′-OH of a bulged adenosine are poised for nucleophilic attack on the scissile phosphate (orange sphere, SP) (PDB id. 4FAQ). In this state, the intron established the K1–N7G288 interaction, and the nucleophile cleaves the intron-5en junction. Immediately after hydrolytic cleavage, the proton released by the nucleophile initially to the bulk solvent is shuttled to C358 in the catalytic triad. C358 protonation favors release of the metal ions cluster and toggling of J2/3 junction (PDB id. 4FAX). This conformational rearrangement likely prompts the release of the products of the first step of splicing, subsequent rearrangement of D6, and reverse toggling of J2/3 to reconstitute the active site and align second step reactants. Finally, cleavage of intron-3e junction leads to the release of free linear intron (PDB id. 4E8M) and spliced exons. The free intron is still an active ribozyme, which can retrotranspose into target genomic DNA and re-initiate a new splicing cycle (dashed gray arrow). Relevant intron motifs are shown as cartoon representations in green. The 5e is in blue, the 3e in brown. K1 is shown as a violet sphere, M1 and M2 as yellow spheres. K2 is not shown for clarity. Intron states described in this work are labeled red, and differences between consecutive panels are indicated as bold orange labels. b Sketches of the intron active sites corresponding to the precatalytic state (with K1–N7 interaction, left) and to the K1 release and toggling (right) drawn in the same style as in Fig. a. For clarity, only the 5′-splice site is represented. The red dotted arrow indicates the proton transfer pathway from the nucleophile (Nuc) to N3C358.
